EC 4.1.1.28: aromatic-L-amino-acid decarboxylase (BRENDA) (part 11 of 11)
Reaction: L-Dopa = dopamine + CO2

Organism:
- Mitragyna speciosa G5DF84 [Charoonratana 2013]

References:
[Charoonratana 2013] Charoonratana, T.; Wungsintaweekul, J.; Keawpradub, N.; Verpoorte, R. Molecular cloning and expression of tryptophan decarboxylase from Mitragyna speciosa (2013), Acta Physiol. Plant., 35, 2611-2621.